GIBBERELLIN_BIOSYNTHESIS_I_
Arabidopsis thaliana, PlantGSEA

gibberellin biosynthesis I (non C-3, non C-13 hydroxylation)

Collection: other

Genes (8):
GA20OX4, GA3OX4, GA3OX1, GA20OX1, GA20OX3, GA20OX5, GA3OX2, GA20OX2
